PrpR regulon
Shewanella sp ANA-3, RegPrecise 3

Biological process: Methylcitrate utilization
Effector: 2-methylcitrate
Regulator family: GntR/Others
Regulator locus tag: Shewana3_3824
Regulog: PrpR - Shewanellaceae
Regulator type: Transcription factor
Regulation mode: repressor
Size: 5 genes in 1 operons
Method: comparative genomics reconstruction; positions are relative to the first gene's start codon

Regulated operons:
Operon prpR-prpB-prpC-acnD-prpF
  Sites: ATTGTCGACAAT at -208 (score 5.9); ATTGTTGACAAT at -77 (score 5.2); ATTGTCGACAAT at -38 (score 5.9)
  prpR (Shewana3_3824): Propionate catabolism operon transcriptional regulator of GntR family
  prpB (Shewana3_3825): Methylisocitrate lyase (EC 4.1.3.30)
  prpC (Shewana3_3826): 2-methylcitrate synthase (EC 2.3.3.5)
  acnD (Shewana3_3827): Aconitate hydratase, predicted 2-methylcitrate dehydratase FeS dependent (EC 4.2.1.79)
  prpF (Shewana3_3828): Aconitase accessory protein PrpF
